# Thyroid cancer
KEGG disease H00032
Category: Cancer

Thyroid cancer is the most common endocrine malignancy and accounts for the majority of endocrine cancer- related deaths each year. More than 95% of thyroid carcinomas are derived from follicular cells. Their behavior varies from the indolent growing, well-differentiated papillary and follicular carcinomas (PTC and FTC, respectively) to the extremely aggressive undifferentiated carcinoma (UC). Somatic rearrangements of RET and TRK are almost exclusively found in PTC and may be found in early stages. The most distinctive molecular features of FTC are the prominence of aneuploidy and the high prevalence of RAS mutations and PAX8-PPAR{gamma} rearrangements. p53 seems to play a crucial role in the dedifferentiation process of thyroid carcinoma.

Genes:
RET/CCDC6 (rearrangement) (ret proto-oncogene; coiled-coil domain containing 6)
RET/NCOA4 (rearrangement) (ret proto-oncogene; nuclear receptor coactivator 4)
TPM3/NTRK1 (rearrangement) (neurotrophic receptor tyrosine kinase 1; tropomyosin 3)
TPR/NTRK1 (rearrangement) (translocated promoter region, nuclear basket protein; tropomyosin 3)
TFG/NTRK1 (rearrangement) (trafficking from ER to golgi regulator; tropomyosin 3)
PAX8/PPARG (rearrangement) (paired box 8; peroxisome proliferator activated receptor gamma)
KRAS (KRAS proto-oncogene, GTPase)
HRAS (HRas proto-oncogene, GTPase)
NRAS (NRAS proto-oncogene, GTPase)
BRAF (B-Raf proto-oncogene, serine/threonine kinase)
CTNNB1 (catenin beta 1)
TP53 (tumor protein p53)
CDH1 (cadherin 1)
MINPP1 (multiple inositol-polyphosphate phosphatase 1)
(NMTC1) NKX2-1 (NK2 homeobox 1)
(NMTC2) SRGAP1 (SLIT-ROBO Rho GTPase activating protein 1)
(NMTC4) FOXE1 (forkhead box E1)
(NMTC5) HABP2 (hyaluronan binding protein 2)

Pathways:
IGSF CAM signaling (hsa04517)

Networks:
Thyroid cancer (nt06274)
TRH-TSH-TH signaling (nt06322)
IgSF CAM signaling (nt06546)

Drugs:
Doxorubicin hydrochloride
Dabrafenib mesylate (BRAF mutation positive)
Trametinib dimethyl sulfoxide (BRAF mutation positive)
Sorafenib tosylate
Cabozantinib s-malate
Lenvatinib mesylate
Selpercatinib (RET fusion positive)
Pralsetinib (RET fusion positive)
Sodium iodide I 131
Thyroid

Disease pathway maps:
Thyroid cancer (hsa05216)
Neuroendocrine signaling pathway of hypothalamus-pituitary axis (hsa04900)

Parent group:
Solid tumor

Subgroups:
Nonmedullary thyroid cancer (NMTC)

Classification:
Human diseases in ICD-11 classification > 02 Neoplasms > Malignant neoplasms, except primary neoplasms of lymphoid, haematopoietic, central nervous system or related tissues > Malignant neoplasms, stated or presumed to be primary, of specified sites, except of lymphoid, haematopoietic, central nervous system or related tissues > Malignant neoplasms of endocrine glands > 2D10  Malignant neoplasms of thyroid gland
Pathway-based classification of diseases > Signal transduction > nt06526  MAPK signaling
Pathway-based classification of diseases > Cellular processes > nt06546  IgSF CAM signaling
Pathway-based classification of diseases > Endocrine system > nt06322  TRH-TSH-TH signaling
Tumor markers [br08442.html]
Cancer-associated carbohydrates [br08441.html]

Cross-references:
ICD-11: 2D10
MeSH: D013964
OMIM: 188550 188470 616534 616535

References:
Gimm O. Thyroid cancer. Cancer Lett 163:143-56 (2001) doi:10.1016/S0304-3835(00)00697-2
Kondo T et al. Pathogenetic mechanisms in thyroid follicular-cell neoplasia. Nat Rev Cancer 6:292-306 (2006) PMID:16557281 [RET/CCDC6, TPM3/NTRK1, TPR/NTRK1, TFG/NTRK1, BRAF, CTNNB1, TP53, CDH1]
Sobrinho-Simoes M et al. Molecular pathology of well-differentiated thyroid carcinomas. Virchows Arch 447:787-93 (2005) PMID:16189702 [RET/CCDC6, RET/NCOA4, PAX8/PPARG, KRAS, HRAS, NRAS]
Gimm O et al. Somatic mutation and germline variants of MINPP1, a phosphatase gene located in proximity to PTEN on 10q23.3, in follicular thyroid carcinomas. J Clin Endocrinol Metab 86:1801-5 (2001) PMID:11297621 [MINPP1]
Ngan ES et al. A germline mutation (A339V) in thyroid transcription factor-1 (TITF-1/NKX2.1) in patients with multinodular goiter and papillary thyroid carcinoma. J Natl Cancer Inst 101:162-75 (2009) PMID:19176457 [NMTC1]
He H et al. SRGAP1 is a candidate gene for papillary thyroid carcinoma susceptibility. J Clin Endocrinol Metab 98:E973-80 (2013) PMID:23539728 [NMTC2]
Pereira JS et al. Identification of a novel germline FOXE1 variant in patients with familial non-medullary thyroid carcinoma (FNMTC). Endocrine 49:204-14 (2015) PMID:25381600 [NMTC4]
Gara SK et al. Germline HABP2 Mutation Causing Familial Nonmedullary Thyroid Cancer. N Engl J Med 373:448-55 (2015) PMID:26222560 [NMTC5]
